Pathway figure: MPF-based meiotic cell cycle control: Half a century of lessons from starfish oocytes
Paper: MPF-based meiotic cell cycle control: Half a century of lessons from starfish oocytes. Takeo KISHIMOTO. Proc Jpn Acad Ser B Phys Biol Sci. 2018 Apr 11;94(4):180-203. PMC5968197, F9
Candidate Homo sapiens genes, from OCR of the figure and alias matching: CDK1, ARPP19, ENSA, MYT1, WEE1

Caption: Molecular pathway for autoregulatory activation of cyclin B-Cdk1, and its core kinases, cyclin B-Cdk1 and Gwl, that constitute MPF. The autoactivation loop consists of two kinases, cyclin B-Cdk1 and Gwl, that promote activation of cyclin B-Cdk1, and two phosphatases, PP2A-B55 and PP1, that counteract activation of these two kinases. Once cyclin B-Cdk1 is initially activated, it causes, on one hand, suppression of the major antagonizing phosphatase PP2A-B55 via Arpp19 in two steps: First, direct phosphorylation of Arpp19 by initially activated cyclin B-Cdk1 converts Arpp19 into an inhibitor of PP2A-B55, and subsequent phosphorylation of Arpp19 on another residue by Gwl, which is activated downstream of cyclin B-Cdk1, enhances this conversion. On the other hand, initially activated cyclin B-Cdk1 directly phosphorylates and inhibits phosphatase PP1 which antagonizes the autoactivation of Gwl. Collectively, the cyclin B-Cdk1–Arpp19 pathway and the cyclin B-Cdk1–Gwl–Arpp19/Ensa pathway synergistically inhibit PP2A-B55 to support phosphorylation of Cdc25 and Myt1/Wee1 by cyclin B-Cdk1, resulting in the autoregulatory activation of cyclin B-Cdk1. The authentic, classical MPF is the system (composed of cyclin B-Cdk1 and Gwl) that initiates and accomplishes the autoregulatory activation of cyclin B-Cdk1 under intracellular circumstances in which the initial activation of cyclin B-Cdk1 is not allowed. Gwl contributes to MPF by accelerating the suppression of PP2A-B55 that counteracts the autoregulatory activation of cyclin B-Cdk1. Reproduced from Fig. 6 in Ref. with some updates.
